SREBF1
Type: protein
Organism: Homo sapiens
Identifier: P36956
Protein name: Sterol regulatory element-binding protein 1

Curated causal relations that act on it:
1. RPS6KB1 (Ribosomal protein S6 kinase beta-1) up-regulates SREBF1 (indirect).
  Evidence (PMID 20670887; Mus musculus, MEF cell): We find that srebp1 and 2 promote proliferation downstream of mtorc1, and the activation of these transcription factors is mediated by s6k1.
2. SCAP (Sterol regulatory element-binding protein cleavage-activating protein) up-regulates the activity of SREBF1 by binding.
  Evidence (PMID 12242332; Cricetulus griseus): Insig-2, a second protein of the endoplasmic reticulum that blocks the processing of sterol regulatory element-binding proteins (SREBPs) by binding to SCAP (SREBP cleavage-activating protein) in a sterol-regulated fashion, thus preventing it from escorting SREBPs to the Golgi. By blocking this movement, insig-2, like the previously described insig-1, prevents the proteolytic processing of SREBPs by Golgi enzymes, thereby blocking cholesterol synthesis.
3. SIRT6 (NAD-dependent protein deacylase sirtuin-6) up-regulates the activity of SREBF1 by binding.
  Evidence (PMID 25083875; Homo sapiens, HEK-293 cell): SIRT6 directs chromatin recruitment of CLOCK:BMAL1 and SREBP1.Importantly, SIRT6 also controls SREBP-1 recruitment to target promoters, such as Fasn, and helps maintain proper cyclic transcription. In fact, circadian metabolomics analyses reveal that SIRT6 controls lipid metabolism, contributing to the regulation of pathways involved in fatty acid synthesis and beta oxidation, triglyceride storage, signaling, and cellular membrane lipids.
4. MBTPS1 (Membrane-bound transcription factor site-1 protease) up-regulates the activity of SREBF1 by cleavage.
  Evidence (PMID 10644685; Cricetulus griseus, CHO cell): We present evidence that SKI-1 processes peptides mimicking the cleavage sites of the SKI-1 prosegment, pro-brain-derived neurotrophic factor, and the sterol regulatory element-binding protein SREBP-2
5. MBTPS2 (Membrane-bound transcription factor site-2 protease) up-regulates the activity of SREBF1 by cleavage.
  Evidence (PMID 10419520; Cricetulus griseus, CHO cell): In order to activate transcription, the NH2-terminal domain of the SREBP must be released from the membrane so that it can enter the nucleus. This release has been studied most extensively for one of the SREBPs, namely, SREBP-2. However, the mechanism appears to be similar for the other SREBPs (SREBP-1a and -1c) (1). Release of the NH2-terminal domain is accomplished by a two-step proteolytic event that is regulated by sterols (3). In sterol-depleted mammalian cells, this proteolysis is initiated by the Site-1 protease (S1P), which cleaves human SREBP-2 between the Leu522-Ser523 bond in the sequence RSVL S (4). This cleavage requires formation of a complex between SREBP and SCAP, a polytopic membrane protein of the ER, and it is prevented when this complex is disrupted
6. CDK1 (Cyclin-dependent kinase 1) up-regulates SREBF1 by phosphorylation at Ser439 (AGSPFQSsPLSLGSR); acting in CyclinB/CDK1.
  Evidence (PMID 16880739; Homo sapiens): Cdk1/cyclin b-mediated phosphorylation stabilizes srebp1 during mitosis.
7. CDK8 (Cyclin-dependent kinase 8) up-regulates the activity of SREBF1 by phosphorylation at Thr426 (TEVEDTLtPPPSDAG).
  Evidence (PMID 23562092; Homo sapiens): Biochemical analyses reveal that SREBP-1c can be directly phosphorylated by CDK8 at the conserved Threonine-402 residue (T402) in vitro and in cultured mammalian cells ( xref ). Therefore, the mechanism of CDK8 regulating SREBP functions is primarily through the phosphorylation initiated control of nuclear SREBP-1 protein stability.
8. CyclinB/CDK1 (complex: CDK1, CCNB1) up-regulates SREBF1 by phosphorylation at Ser439 (AGSPFQSsPLSLGSR).
  Evidence (PMID 16880739; Homo sapiens): Cdk1/cyclin b-mediated phosphorylation stabilizes srebp1 during mitosis.
9. ERK1/2 (protein family: MAPK3, MAPK1) up-regulates SREBF1 by phosphorylation at Ser117 (YPSMPAFsPGPGIKE).
  Evidence (PMID 10915800; Homo sapiens): Map kinases erk1/2 phosphorylate sterol regulatory element-binding protein (srebp)-1a at serine 117 in vitro. mutation of serine 117 to alanine abolished erk2-mediated phosphorylation in vitro and the map kinase-related transcriptional activation of srebp-1a by insulin and platelet-derived growth factor in vivo.
10. Gbeta (protein family: GNB5, GNB3, GNB1, GNB2, GNB4) up-regulates the activity of SREBF1 by phosphorylation.
  Evidence (PMID 10915800; Homo sapiens, Hep-G2 cell; inferred from 70% family members): Map kinases erk1/2 phosphorylate sterol regulatory element-binding protein (srebp)-1a at serine 117 in vitro. mutation of serine 117 to alanine abolished erk2-mediated phosphorylation in vitro and the map kinase-related transcriptional activation of srebp-1a by insulin and platelet-derived growth factor in vivo.
11. MAPK1 (Mitogen-activated protein kinase 1) up-regulates SREBF1 by phosphorylation at Ser117 (YPSMPAFsPGPGIKE).
  Evidence (PMID 10915800; Homo sapiens): Map kinases erk1/2 phosphorylate sterol regulatory element-binding protein (srebp)-1a at serine 117 in vitro. mutation of serine 117 to alanine abolished erk2-mediated phosphorylation in vitro and the map kinase-related transcriptional activation of srebp-1a by insulin and platelet-derived growth factor in vivo.
12. MAPK3 (Mitogen-activated protein kinase 3) up-regulates the activity of SREBF1 by phosphorylation at Ser117 (YPSMPAFsPGPGIKE).
  Evidence (PMID 10915800; Homo sapiens, Hep-G2 cell): Map kinases erk1/2 phosphorylate sterol regulatory element-binding protein (srebp)-1a at serine 117 in vitro. mutation of serine 117 to alanine abolished erk2-mediated phosphorylation in vitro and the map kinase-related transcriptional activation of srebp-1a by insulin and platelet-derived growth factor in vivo.
13. PLK1 (Serine/threonine-protein kinase PLK1) up-regulates the activity of SREBF1 by phosphorylation at Thr424 (VKTEVEDtLTPPPSD), Ser486 (SRGMLDRsRLALCTL), Ser467 (DSPVFEDsKAKPEQR).
  Evidence (PMID 27579997; Homo sapiens): As illustrated in , the turnover of nuclear SREBP1a was attenuated in the presence of Plk1, confirming that Plk1 stabilizes nuclear SREBP1 by reducing its degradation. Plk1 phosphorylates T424, S467 and S486 in nuclear SREBP1 during mitosis.
  Evidence (PMID 27579997; Homo sapiens): As illustrated in , the turnover of nuclear SREBP1a was attenuated in the presence of Plk1, confirming that Plk1 stabilizes nuclear SREBP1 by reducing its degradation. Figure 2.Plk1 phosphorylates threonine 424, serine 467 and serine 486 in nuclear SREBP1 during mitosis. (A) In vitro kinase assay with recombinant nuclear SREBP1a and Plk1.
14. RPS6KB1 (Ribosomal protein S6 kinase beta-1) up-regulates the activity of SREBF1 by phosphorylation.
  Evidence (PMID 33240877; Homo sapiens): Besides promoting protein synthesis, S6K1 also phosphorylates and activates sterol regulatory element binding protein 1 and 2 (SREBP and SREBP2), which promotes de novo lipid synthesis that is critical for cell growth and proliferation. Besides promoting protein synthesis, S6K1 also phosphorylates and activates sterol regulatory element-binding protein 1 and 2 (SREBP and SREBP2), which promotes de novo lipid synthesis that is critical for cell growth and proliferation ( xref ).
15. SCAP (Sterol regulatory element-binding protein cleavage-activating protein) up-regulates the activity of SREBF1 by relocalization.
  Evidence (PMID 12202038; Cricetulus griseus, CHO cell): SCAP contains two domains: an NH2-terminal membrane attachment domain with eight membrane-spanning helices (Nohturfft et al., 1998b) and a long COOH-terminal extension that contains multiple copies of a WD40 repeat sequence, which forms a propeller-like structure that binds to the COOH-terminal domains of the SREBPs, thereby permitting the escort function
16. CEBPB (CCAAT/enhancer-binding protein beta) up-regulates the quantity of SREBF1 by transcriptional regulation.
  Evidence (PMID 22355693; Mus musculus): These results show that GSK3β is involved in regulating phosphorylation and activation of C/EBPβ and that this transcription factor is required to transactivate srebf1a expression, leading to the early steps of adipogenesis
17. AMPK (complex: PRKAB2, PRKAG1, PRKAA2, PRKAA1, PRKAG3, PRKAG2, PRKAB1) down-regulates SREBF1 by phosphorylation at Ser396 (TAVHKSKsLKDLVSA).
  Evidence (PMID 21459323; Homo sapiens): Here we demonstrate that ampk interacts with and directly phosphorylates sterol regulatory element binding proteins (srebp-1c and -2). Ser372
  Evidence (PMID 21892142; Homo sapiens): Ampk was recently found to phosphorylate a conserved serine near the cleavage site within srebp1, suppressing its activation
18. GSK3B (Glycogen synthase kinase-3 beta) destabilizes SREBF1 by phosphorylation at Ser434 (PPPSDAGsPFQSSPL), Thr426 (TEVEDTLtPPPSDAG), Ser430 (DTLTPPPsDAGSPFQ).
  Evidence (PMID 19126544; Homo sapiens, HEK-293 cell): Importantly, we demonstrate that the mature form of endogenous SREBP1 is phosphorylated on Ser-434. Glycogen synthase kinase-3 phosphorylates Ser-434, and the phosphorylation of this residue is attenuated in response to insulin signaling. Interestingly, phosphorylation of Ser-434 promotes the glycogen synthase kinase-3-dependent phosphorylation of Thr-426 and Ser-430 and destabilizes SREBP1.
  Evidence (PMID 16825193; Homo sapiens, HeLa cell): The transcription factor SREBP1 is degraded by the ubiquitin-proteasome system following phosphorylation of Thr426 and Ser430 in its phosphodegron. We now demonstrate that the glycogen synthase kinase (GSK)-3beta-dependent phosphorylation of these residues in SREBP1 is enhanced in response to specific DNA binding
19. PRKAA1 (5'-AMP-activated protein kinase catalytic subunit alpha-1) down-regulates the activity of SREBF1 by phosphorylation; acting in AMPK.
  Evidence (PMID 21892142; Homo sapiens): Ampk was recently found to phosphorylate a conserved serine near the cleavage site within srebp1, suppressing its activation
20. PRKAA2 (5'-AMP-activated protein kinase catalytic subunit alpha-2) down-regulates SREBF1 by phosphorylation at Ser396 (TAVHKSKsLKDLVSA); acting in AMPK.
  Evidence (PMID 21459323; Homo sapiens): Here we demonstrate that ampk interacts with and directly phosphorylates sterol regulatory element binding proteins (srebp-1c and -2). Ser372
21. PRKACA (cAMP-dependent protein kinase catalytic subunit alpha) down-regulates SREBF1 by phosphorylation at Ser338 (IEKRYRSsINDKIIE).
  Evidence (PMID 16381800; Homo sapiens): Sterol regulatory element-binding protein 1 is negatively modulated by pka phosphorylation. ser338 of srebp-1a and ser314 of srebp-1c are pka phosphorylation sites.
22. RNF139 (E3 ubiquitin-protein ligase RNF139) down-regulates the quantity of SREBF1 by ubiquitination.
  Evidence (PMID 20068067; Homo sapiens, HEK-293 cell): Induction of TRC8 destabilized the precursor forms of the transcription factors SREBP-1 and SREBP-2. TRC8 destablizes SREBP precursors in a RING and proteasome-dependent manner
23. RNF20 (E3 ubiquitin-protein ligase BRE1A) down-regulates the activity of SREBF1 by ubiquitination.
  Evidence (PMID 24425205; Homo sapiens): Here, we reveal that RNF20-induced SREBP1c ubiquitination down-regulates hepatic lipogenic activity upon PKA activation. Overexpression of RNF20 represses SREBP1c activity, leading to a decrease in the expression of lipogenic genes.